Cocaine (part 2 of 3)
Mus musculus, Comparative Toxicogenomics Database, MeSH D003042

- DRD3 protein inhibits the reaction [Cocaine results in increased expression of PDYN protein] (PMID 10943692)
- DRD3 protein results in decreased susceptibility to Cocaine (PMID 10943692)
- SB 277011 inhibits the reaction [[3,4,4a,10b-tetrahydro-4-propyl-2H,5H-(1)benzopyrano(4,3-b)-1,4-oxazin-9-ol binds to and results in increased activity of DRD3 protein] which results in decreased susceptibility to Cocaine] (PMID 18566292)
- [Cocaine co-treated with Caffeine] results in increased expression of EGR1 mRNA (PMID 10971643)
- Cocaine promotes the reaction [Caffeine results in increased expression of EGR1 mRNA] (PMID 10971643)
- Cocaine inhibits the reaction [Cocaine promotes the reaction [EHMT2 protein binds to FOSB protein]] (PMID 20056891)
- Cocaine promotes the reaction [EHMT2 protein binds to FOSB protein] (PMID 20056891)
- EHMT2 inhibits the reaction [Cocaine results in increased expression of ELMO1 mRNA] (PMID 20056891)
- EHMT2 inhibits the reaction [Cocaine results in increased expression of TGFBR1 mRNA] (PMID 20056891)
- EHMT2 inhibits the reaction [Cocaine results in increased expression of TNFRSF25 mRNA] (PMID 20056891)
- EHMT2 inhibits the reaction [Cocaine results in increased expression of USP9X mRNA] (PMID 20056891)
- EHMT2 inhibits the reaction [Cocaine results in increased expression of WNK3 mRNA] (PMID 20056891)
- EHMT2 protein inhibits the reaction [Cocaine results in increased expression of FOSB mRNA] (PMID 20056891)
- EHMT2 results in decreased susceptibility to Cocaine (PMID 20056891)
- FOS protein mutant form inhibits the reaction [Cocaine results in increased expression of EIF4B mRNA] (PMID 18355967)
- [Cocaine co-treated with FOS protein mutant form] results in decreased expression of ENTPD3 mRNA (PMID 18355967)
- HDAC5 affects the reaction [Cocaine affects the expression of ERBIN mRNA] (PMID 17988634)
- [Cocaine co-treated with FOS protein mutant form] results in decreased expression of FNDC1 mRNA (PMID 18355967)
- Baclofen inhibits the reaction [Cocaine results in increased expression of FOS protein] (PMID 16710312)
- [Cocaine co-treated with Caffeine] results in increased expression of FOS mRNA (PMID 10971643)
- [Cocaine co-treated with FOS protein mutant form] results in decreased expression of ITPR1 mRNA (PMID 18355967)
- [Cocaine co-treated with FOS protein mutant form] results in decreased expression of NEXN mRNA (PMID 18355967)
- [Cocaine co-treated with FOS protein mutant form] results in decreased expression of PBX2 mRNA (PMID 18355967)
- [Cocaine co-treated with FOS protein mutant form] results in decreased expression of PER1 mRNA (PMID 18355967)
- [Cocaine co-treated with FOS protein mutant form] results in decreased expression of PINX1 mRNA (PMID 18355967)
- [Cocaine co-treated with FOS protein mutant form] results in decreased expression of PKNOX2 mRNA (PMID 18355967)
- [Cocaine co-treated with FOS protein mutant form] results in decreased expression of PLPP1 mRNA (PMID 18355967)
- [Cocaine co-treated with FOS protein mutant form] results in decreased expression of PRKCZ mRNA (PMID 18355967)
- [Cocaine co-treated with FOS protein mutant form] results in decreased expression of SHANK3 mRNA (PMID 18355967)
- [Cocaine co-treated with FOS protein mutant form] results in decreased expression of SYT9 mRNA (PMID 18355967)
- [Cocaine co-treated with FOS protein mutant form] results in decreased expression of THRA mRNA (PMID 18355967)
- [Cocaine co-treated with FOS protein mutant form] results in increased expression of GRIP1 mRNA (PMID 18355967)
- [Cocaine co-treated with FOS protein mutant form] results in increased expression of INA mRNA (PMID 18355967)
- [Cocaine co-treated with FOS protein mutant form] results in increased expression of LARGE1 mRNA (PMID 18355967)
- [Cocaine co-treated with FOS protein mutant form] results in increased expression of NRIP3 mRNA (PMID 18355967)
- [Cocaine co-treated with FOS protein mutant form] results in increased expression of SATB2 mRNA (PMID 18355967)
- [Cocaine co-treated with FOS protein mutant form] results in increased expression of SORCS3 mRNA (PMID 18355967)
- [Cocaine co-treated with FOS protein mutant form] results in increased expression of TENM4 mRNA (PMID 18355967)
- Cocaine promotes the reaction [Caffeine results in increased expression of FOS mRNA] (PMID 10971643)
- [Cocaine results in increased phosphorylation of and results in increased activity of MAPK1 protein] which results in increased expression of FOS protein (PMID 15056714)
- [[Cocaine results in increased phosphorylation of and results in increased activity of MAPK1 protein] which results in increased expression of FOS protein] which affects the expression of NEO1 protein (PMID 15056714)
- [[Cocaine results in increased phosphorylation of and results in increased activity of MAPK1 protein] which results in increased expression of FOS protein] which affects the expression of PDYN protein (PMID 15056714)
- [[Cocaine results in increased phosphorylation of and results in increased activity of MAPK1 protein] which results in increased expression of FOS protein] which affects the expression of SYT7 protein (PMID 15056714)
- [Cocaine results in increased phosphorylation of and results in increased activity of MAPK3 protein] which results in increased expression of FOS protein (PMID 15056714)
- cyclohexyl carbamic acid 3'-carbamoylbiphenyl-3-yl ester inhibits the reaction [Cocaine results in increased expression of FOS protein] (PMID 25933444)
- FOS protein mutant form inhibits the reaction [Cocaine results in decreased expression of HOMER2 mRNA] (PMID 18355967)
- FOS protein mutant form inhibits the reaction [Cocaine results in decreased expression of HS3ST2 mRNA] (PMID 18355967)
- FOS protein mutant form inhibits the reaction [Cocaine results in decreased expression of MAPK11 mRNA] (PMID 18355967)
- FOS protein mutant form inhibits the reaction [Cocaine results in decreased expression of NCALD mRNA] (PMID 18355967)
- FOS protein mutant form inhibits the reaction [Cocaine results in decreased expression of NPTXR mRNA] (PMID 18355967)
- FOS protein mutant form inhibits the reaction [Cocaine results in decreased expression of NRN1 mRNA] (PMID 18355967)
- FOS protein mutant form inhibits the reaction [Cocaine results in decreased expression of PRKCA mRNA] (PMID 18355967)
- FOS protein mutant form inhibits the reaction [Cocaine results in decreased expression of SATB1 mRNA] (PMID 18355967)
- FOS protein mutant form inhibits the reaction [Cocaine results in decreased expression of SEZ6L mRNA] (PMID 18355967)
- FOS protein mutant form inhibits the reaction [Cocaine results in increased expression of GPC5 mRNA] (PMID 18355967)
- FOS protein mutant form inhibits the reaction [Cocaine results in increased expression of KCNT1 mRNA] (PMID 18355967)
- FOS protein mutant form inhibits the reaction [Cocaine results in increased expression of KDM3A mRNA] (PMID 18355967)
- FOS protein mutant form inhibits the reaction [Cocaine results in increased expression of LIN7B mRNA] (PMID 18355967)
- FOS protein mutant form inhibits the reaction [Cocaine results in increased expression of LZTS3 mRNA] (PMID 18355967)
- FOS protein mutant form inhibits the reaction [Cocaine results in increased expression of MEPCE mRNA] (PMID 18355967)
- FOS protein mutant form inhibits the reaction [Cocaine results in increased expression of NIT2 mRNA] (PMID 18355967)
- FOS protein mutant form inhibits the reaction [Cocaine results in increased expression of NOS3 mRNA] (PMID 18355967)
- FOS protein mutant form inhibits the reaction [Cocaine results in increased expression of PBX3 mRNA] (PMID 18355967)
- FOS protein mutant form inhibits the reaction [Cocaine results in increased expression of PPP1R7 mRNA] (PMID 18355967)
- FOS protein mutant form inhibits the reaction [Cocaine results in increased expression of PRPF18 mRNA] (PMID 18355967)
- FOS protein mutant form inhibits the reaction [Cocaine results in increased expression of PTPRV mRNA] (PMID 18355967)
- FOS protein mutant form inhibits the reaction [Cocaine results in increased expression of SBSN mRNA] (PMID 18355967)
- FOS protein mutant form inhibits the reaction [Cocaine results in increased expression of SYNE1 mRNA] (PMID 18355967)
- FOS protein mutant form inhibits the reaction [Cocaine results in increased expression of SYT2 mRNA] (PMID 18355967)
- FOS protein mutant form inhibits the reaction [Cocaine results in increased expression of TSPOAP1 mRNA] (PMID 18355967)
- FOS protein mutant form inhibits the reaction [Cocaine results in increased expression of ZFPM1 mRNA] (PMID 18355967)
- FOS protein mutant form results in decreased susceptibility to Cocaine (PMID 18991842)
- GPX1 protein inhibits the reaction [Cocaine results in increased expression of FOS protein] (PMID 31059705)
- N-methyl-3-(bis(4'-fluorophenyl)methoxy)tropane inhibits the reaction [Cocaine results in increased expression of FOS protein] (PMID 19606084)
- N,N'-dicyclopentyl-2-methylsulfanyl-5-nitro-pyrimidine-4,6-diamine inhibits the reaction [Cocaine results in increased expression of FOS protein] (PMID 16710312)
- NTRK2 protein affects the reaction [Cocaine affects the expression of FOS protein] (PMID 20947769)
- prolinedithiocarbamate inhibits the reaction [Cocaine results in increased expression of FOS protein] (PMID 31059705)
- RPS6KA3 affects the reaction [Cocaine results in increased phosphorylation of FOS protein] (PMID 16339038)
- SL 327 inhibits the reaction [Cocaine results in increased activity of FOS protein] (PMID 16263220)
- SL 327 inhibits the reaction [Cocaine results in increased expression of FOS mRNA] (PMID 18479823)
- SL 327 inhibits the reaction [Cocaine results in increased expression of FOS protein] (PMID 18479823)
- SL 327 inhibits the reaction [[Cocaine results in increased phosphorylation of and results in increased activity of MAPK1 protein] which results in increased expression of FOS protein] (PMID 15056714)
- SL 327 inhibits the reaction [[Cocaine results in increased phosphorylation of and results in increased activity of MAPK3 protein] which results in increased expression of FOS protein] (PMID 15056714)
- [Cocaine results in increased phosphorylation of and results in increased activity of MAPK1 protein] which results in increased expression of FOSB protein (PMID 15056714)
- [Cocaine results in increased phosphorylation of and results in increased activity of MAPK3 protein] which results in increased expression of FOSB protein (PMID 15056714)
- [JUND protein results in decreased activity of FOSB protein] which results in decreased susceptibility to Cocaine (PMID 20056891)
- N,N'-dicyclopentyl-2-methylsulfanyl-5-nitro-pyrimidine-4,6-diamine inhibits the reaction [Cocaine results in increased expression of FOSB protein alternative form] (PMID 16710312)
- PPP1R1B gene mutant form inhibits the reaction [Cocaine results in increased expression of FOSB protein] (PMID 10103106)
- SL 327 inhibits the reaction [Cocaine results in increased expression of FOSB protein alternative form] (PMID 16263220)
- SL 327 inhibits the reaction [[Cocaine results in increased phosphorylation of and results in increased activity of MAPK1 protein] which results in increased expression of FOSB protein] (PMID 15056714)
- SL 327 inhibits the reaction [[Cocaine results in increased phosphorylation of and results in increased activity of MAPK3 protein] which results in increased expression of FOSB protein] (PMID 15056714)
- [Cocaine results in increased phosphorylation of and results in increased activity of MAPK1 protein] which results in increased expression of FOSL2 protein (PMID 15056714)
- [Cocaine results in increased phosphorylation of and results in increased activity of MAPK3 protein] which results in increased expression of FOSL2 protein (PMID 15056714)
- SL 327 inhibits the reaction [[Cocaine results in increased phosphorylation of and results in increased activity of MAPK1 protein] which results in increased expression of FOSL2 protein] (PMID 15056714)
- SL 327 inhibits the reaction [[Cocaine results in increased phosphorylation of and results in increased activity of MAPK3 protein] which results in increased expression of FOSL2 protein] (PMID 15056714)
- GAL protein inhibits the reaction [Cocaine results in increased phosphorylation of and results in increased activity of MAPK1 protein] (PMID 19099295)
- GAL protein inhibits the reaction [Cocaine results in increased phosphorylation of and results in increased activity of MAPK3 protein] (PMID 19099295)
- PRKCD protein affects the reaction [Cocaine results in increased expression of GCLC mRNA] (PMID 30393195)
- rottlerin promotes the reaction [Cocaine results in increased expression of GCLC mRNA] (PMID 30393195)
- PRKCD protein affects the reaction [Cocaine results in increased expression of GCLM mRNA] (PMID 30393195)
- rottlerin promotes the reaction [Cocaine results in increased expression of GCLM mRNA] (PMID 30393195)
- HDAC5 affects the reaction [Cocaine affects the expression of GNB4 mRNA] (PMID 17988634)
- GPX1 protein inhibits the reaction [Cocaine results in decreased expression of GNRH1 protein] (PMID 31059705)
- prolinedithiocarbamate inhibits the reaction [Cocaine results in decreased expression of GNRH1 protein] (PMID 31059705)
- PRKCD protein affects the reaction [Cocaine results in increased activity of GPT protein] (PMID 30393195)
- rottlerin inhibits the reaction [Cocaine results in increased activity of GPT protein] (PMID 30393195)
- GPX1 affects the reaction [Cocaine results in increased activity of SOD1 protein] (PMID 30027653)
- GPX1 affects the reaction [Cocaine results in increased activity of SOD2 protein] (PMID 30027653)
- GPX1 affects the reaction [Cocaine results in increased cleavage of PRKCD protein] (PMID 30027653)
- GPX1 protein affects the susceptibility to Cocaine (PMID 31059705)
- GPX1 protein affects the susceptibility to [Cocaine co-treated with prolinedithiocarbamate] (PMID 31059705)
- GPX1 protein inhibits the reaction [Cocaine affects the localization of RELA protein] (PMID 31059705)
- GPX1 protein inhibits the reaction [Cocaine results in increased activity of and affects the localization of RELA protein] (PMID 31059705)
- prolinedithiocarbamate promotes the reaction [Cocaine results in increased expression of GPX1 protein] (PMID 31059705)
- Cocaine results in increased expression of and results in increased phosphorylation of GRIA1 protein (PMID 28194001)
- GRIA1 results in decreased susceptibility to Cocaine (PMID 18701074)
- Nifedipine inhibits the reaction [Cocaine results in increased expression of and results in increased phosphorylation of GRIA1 protein] (PMID 28194001)
- Resveratrol promotes the reaction [Cocaine results in increased phosphorylation of GRIA1 protein] (PMID 23499958)
- SL 327 inhibits the reaction [Cocaine results in increased phosphorylation of GRIA1 protein] (PMID 16473939)
- HDAC5 affects the reaction [Cocaine affects the expression of GRIN2A mRNA] (PMID 17988634)
- GRM1 affects the susceptibility to Cocaine (PMID 19597494)
- GRM5 mutant form results in decreased susceptibility to Cocaine (PMID 20826661)
- Cocaine results in decreased phosphorylation of and results in increased activity of GSK3B protein (PMID 19328817)
- Cocaine results in increased phosphorylation of and results in increased localization of HDAC5 protein (PMID 17988634)
- HDAC5 affects the reaction [Cocaine affects the expression of KCNK4 mRNA] (PMID 17988634)
- HDAC5 affects the reaction [Cocaine affects the expression of KCNQ5 mRNA] (PMID 17988634)
- HDAC5 affects the reaction [Cocaine affects the expression of PRM1 mRNA] (PMID 17988634)
- HDAC5 affects the reaction [Cocaine affects the expression of RAPGEF6 mRNA] (PMID 17988634)
- HDAC5 affects the reaction [Cocaine affects the expression of RGS20 mRNA] (PMID 17988634)
- HDAC5 affects the reaction [Cocaine affects the expression of SUV39H1 mRNA] (PMID 17988634)
- HDAC5 affects the reaction [Cocaine affects the expression of TACR1 mRNA] (PMID 17988634)
- HDAC5 affects the reaction [Cocaine affects the expression of WNT5A mRNA] (PMID 17988634)
- HDAC5 results in decreased susceptibility to Cocaine (PMID 17988634)
- HDC gene mutant form affects the susceptibility to Cocaine (PMID 17072589)
- HOMER1 protein results in decreased susceptibility to Cocaine (PMID 15294147)
- Cocaine affects the reaction [HOMER2 mutant form results in decreased secretion of Excitatory Amino Acid Agents] (PMID 15545022)
- HOMER2 protein results in decreased susceptibility to Cocaine (PMID 15294147)
- HOMER2 results in decreased susceptibility to Cocaine (PMID 14684444, 15545022)
- HTR1B mutant form results in increased susceptibility to Cocaine (PMID 9603521)
- [alpha-phenyl-1-(2-phenylethyl)-4-piperidinemethanol binds to and results in decreased activity of HTR2A protein] which results in decreased susceptibility to Cocaine (PMID 10764922)
- [Alprenolol co-treated with Cocaine] affects the reaction [HTR2A protein results in increased susceptibility to 4-iodo-2,5-dimethoxyphenylisopropylamine] (PMID 8392199)
- Cocaine inhibits the reaction [HTR2A protein results in increased susceptibility to 4-iodo-2,5-dimethoxyphenylisopropylamine] (PMID 8392199)
- HTR2A protein affects the susceptibility to Cocaine (PMID 10773209)
- [Metergoline binds to and results in decreased activity of HTR2A protein] which results in decreased susceptibility to Cocaine (PMID 10764922)
- [Methiothepin binds to and results in decreased activity of HTR2A protein] which results in decreased susceptibility to Cocaine (PMID 10764922)
- [Mianserin binds to and results in decreased activity of HTR2A protein] which results in decreased susceptibility to Cocaine (PMID 10764922)
- [Yohimbine co-treated with Cocaine] affects the reaction [HTR2A protein results in increased susceptibility to 4-iodo-2,5-dimethoxyphenylisopropylamine] (PMID 8392199)
- [1-(3-chlorophenyl)piperazine binds to and results in increased activity of HTR2C protein] which results in increased susceptibility to Cocaine (PMID 10541732)
- [6-chloro-2-(1-piperazinyl)pyrazine binds to and results in increased activity of HTR2C protein] which results in increased susceptibility to Cocaine (PMID 10541732)
- HTR2C mutant form results in increased susceptibility to Cocaine (PMID 12427861)
- HTR2C protein affects the reaction [Cocaine results in increased abundance of Dopamine] (PMID 12427861)
- HTR3A mutant form results in decreased susceptibility to Cocaine (PMID 17559417)
- alpha-cyano-(3,4-dihydroxy)-N-benzylcinnamide affects the reaction [IL6 protein affects the reaction [Cocaine results in increased phosphorylation of JAK2 protein]] (PMID 29673861)
- alpha-cyano-(3,4-dihydroxy)-N-benzylcinnamide affects the reaction [IL6 protein affects the reaction [Cocaine results in increased phosphorylation of STAT3 protein]] (PMID 29673861)
- IL6 protein affects the reaction [Cocaine results in increased phosphorylation of JAK2 protein] (PMID 29673861)
- IL6 protein affects the reaction [Cocaine results in increased phosphorylation of STAT3 protein] (PMID 29673861)
- IL6 protein affects the susceptibility to Cocaine (PMID 29673861)
- [IL6 protein affects the susceptibility to Cocaine] which affects the expression of TNF mRNA (PMID 29673861)
- [IL6 protein affects the susceptibility to Cocaine] which affects the expression of TNF protein (PMID 29673861)
- TNF protein affects the reaction [IL6 protein affects the susceptibility to Cocaine] (PMID 29673861)
- IL6R protein affects the susceptibility to Cocaine (PMID 29673861)
- alpha-cyano-(3,4-dihydroxy)-N-benzylcinnamide inhibits the reaction [Cocaine results in increased phosphorylation of JAK2 protein] (PMID 29673861)
- TNF protein affects the reaction [Cocaine results in increased phosphorylation of JAK2 protein] (PMID 29673861)
- SL 327 inhibits the reaction [Cocaine results in increased expression of JUNB protein] (PMID 16263220)
- Cocaine affects the reaction [NTRK2 protein affects the expression of KCNA2 mRNA] (PMID 20947769)
- Cocaine affects the reaction [NTRK2 protein affects the expression of KCNB1 mRNA] (PMID 20947769)
- Cocaine affects the reaction [NTRK2 protein affects the expression of KCND1 mRNA] (PMID 20947769)
- KCNJ11 results in decreased susceptibility to Cocaine (PMID 20443920)
- Cocaine affects the reaction [NTRK2 protein affects the expression of KCNJ4 mRNA] (PMID 20947769)
- Cocaine affects the reaction [NTRK2 protein affects the expression of KCNJ8 mRNA] (PMID 20947769)
- [[Clorgyline results in decreased activity of MAOA protein] co-treated with [Pargyline results in decreased activity of MAOB protein]] inhibits the reaction [Resveratrol promotes the reaction [Cocaine results in increased phosphorylation of PPP1R1B protein]] (PMID 23499958)
- [[Clorgyline results in decreased activity of MAOA protein] co-treated with [Pargyline results in decreased activity of MAOB protein]] promotes the reaction [Cocaine results in increased phosphorylation of PPP1R1B protein] (PMID 23499958)
- acetovanillone inhibits the reaction [Cocaine results in increased phosphorylation of and results in increased activity of MAPK1 protein] (PMID 20354174)
- AG 1879 inhibits the reaction [Cocaine results in increased phosphorylation of and results in increased activity of MAPK1 protein] (PMID 20354174)
- [Cocaine co-treated with cyclohexyl carbamic acid 3'-carbamoylbiphenyl-3-yl ester] results in increased phosphorylation of MAPK1 protein (PMID 25933444)
- Cocaine results in increased phosphorylation of and results in increased activity of MAPK1 protein (PMID 16473939, 17596442, 20354174)
- Cocaine results in increased phosphorylation of and results in increased localization of MAPK1 protein (PMID 16339038)
- N-(2-(3,4-Dichlorphenyl)ethyl)-N,N',N'-trimethyl-1,2-ethandiamin inhibits the reaction [Cocaine results in increased phosphorylation of and results in increased activity of MAPK1 protein] (PMID 20354174)
- Resveratrol promotes the reaction [Cocaine results in increased phosphorylation of MAPK1 protein] (PMID 23499958)
- SIGMAR1 mutant form inhibits the reaction [Cocaine results in increased phosphorylation of and results in increased activity of MAPK1 protein] (PMID 20354174)
- SL 327 inhibits the reaction [Cocaine results in increased phosphorylation of and results in increased activity of MAPK1 protein] (PMID 16473939)
- acetovanillone inhibits the reaction [Cocaine results in increased phosphorylation of and results in increased activity of MAPK3 protein] (PMID 20354174)
- AG 1879 inhibits the reaction [Cocaine results in increased phosphorylation of and results in increased activity of MAPK3 protein] (PMID 20354174)
- [Cocaine co-treated with cyclohexyl carbamic acid 3'-carbamoylbiphenyl-3-yl ester] results in increased phosphorylation of MAPK3 protein (PMID 25933444)
